RHEA:53756: allodeoxycholoyl-CoA + cholate = allodeoxycholate + choloyl-CoA

Left side:
- allodeoxycholoyl-CoA [allodeoxycholoyl-CoA(4−)]: CHEBI:137664; formula C45H70N7O19P3S, charge -4; SMILES C[C@H](CCC(=O)SCCNC(=O)CCNC(=O)[C@H](O)C(C)(C)COP(=O)([O-])OP(=O)([O-])OC[C@H]1O[C@@H](n2cnc3c(N)ncnc32)[C@H](O)[C@@H]1OP(=O)([O-])[O-])[C@H]1CC[C@H]2[C@@H]3CC[C@H]4C[C@H](O)CC[C@]4(C)[C@H]3C[C@H](O)[C@]12C
- cholate: CHEBI:29747; formula C24H39O5, charge -1; SMILES C[C@H](CCC(=O)[O-])[C@H]1CC[C@H]2[C@@H]3[C@H](O)C[C@@H]4C[C@H](O)CC[C@]4(C)[C@H]3C[C@H](O)[C@]12C
Right side:
- allodeoxycholate: CHEBI:137662; formula C24H39O4, charge -1; SMILES C[C@H](CCC(=O)[O-])[C@H]1CC[C@H]2[C@@H]3CC[C@H]4C[C@H](O)CC[C@]4(C)[C@H]3C[C@H](O)[C@]12C
- choloyl-CoA [choloyl-CoA(4−)]: CHEBI:57373; formula C45H70N7O20P3S, charge -4; SMILES C[C@H](CCC(=O)SCCNC(=O)CCNC(=O)[C@H](O)C(C)(C)COP(=O)([O-])OP(=O)([O-])OC[C@H]1O[C@@H](n2cnc3c(N)ncnc32)[C@H](O)[C@@H]1OP(=O)([O-])[O-])[C@H]1CC[C@H]2[C@@H]3[C@H](O)C[C@@H]4C[C@H](O)CC[C@]4(C)[C@H]3C[C@H](O)[C@]12C
Reaction SMILES (left to right): [H][C@@]12CC[C@]3([H])[C@]([H])(C[C@H](O)[C@@]4(C)[C@@]3([H])CC[C@]4([H])[C@]([H])(C)CCC(=O)SCCNC(=O)CCNC(=O)[C@H](O)C(C)(C)COP(=O)([O-])OP(=O)([O-])OC[C@H]3O[C@@H](N4C=NC5=C4N=CN=C5N)[C@H](O)[C@@H]3OP(=O)([O-])[O-])[C@@]1(C)CC[C@@H](O)C2.[H][C@@]12C[C@H](O)CC[C@]1(C)[C@@]1([H])C[C@H](O)[C@@]3(C)[C@@]([H])(CC[C@]3([H])[C@H](C)CCC(=O)[O-])[C@]1([H])[C@H](O)C2>>[H][C@@]12CC[C@]3([H])[C@]([H])(C[C@H](O)[C@@]4(C)[C@@]3([H])CC[C@]4([H])[C@H](C)CCC(=O)[O-])[C@@]1(C)CC[C@@H](O)C2.[H][C@@]12C[C@H](O)CC[C@]1(C)[C@@]1([H])C[C@H](O)[C@@]3(C)[C@@]([H])(CC[C@]3([H])[C@]([H])(C)CCC(=O)SCCNC(=O)CCNC(=O)[C@H](O)C(C)(C)COP(=O)([O-])OP(=O)([O-])OC[C@H]3O[C@@H](N4C=NC5=C4N=CN=C5N)[C@H](O)[C@@H]3OP(=O)([O-])[O-])[C@]1([H])[C@H](O)C2
Status: approved, chemically balanced.

Enzymes curated in Swiss-Prot (2 proteins, 1 organisms):
- Clostridium scindens (strain JCM 10418 / VPI 12708): baiK, Bile acid CoA-transferase BaiK (B4YST4; physiological direction left-to-right; experimental; PMID:22021638); baiF, Bile acid CoA-transferase BaiF (P19413; physiological direction left-to-right; experimental; PMID:22021638)

Literature: PMID:22021638
